Organism: Bacillus pumilus SAFR-032
Source: RegPrecise 3
Regulator type: Transcription factor
Regulation mode: activator
Size: 2 genes in 1 operons
Method: comparative genomics reconstruction; positions are relative to the first gene's start codon

Regulated operons:
- hxlA-hxlB. Site: AAAGTGCGTACTTG at -111 (score 5.2). Genes: hxlA (BPUM_2333): 3-hexulose-6-phosphate synthase (EC 4.1.2.43); hxlB (BPUM_2332): 6-phospho-3-hexuloisomerase (EC 5.3.1.27).

Regulon: HxlR regulon
Biological process: Ribulose monophosphate pathway
Effector: Formaldehyde
Regulator family: HxlR
Regulator locus tag: BPUM_2334
Regulog: HxlR - Bacillales
